gamma-Glutamylcysteine (cpd00506) in ModelSEED biochemistry

formula C8H13N2O5S, charge -1, mass 249.0; SMILES [NH3+][C@@H](CCC(=O)N[C@@H](CS)C(=O)[O-])C(=O)[O-]; InChIKey RITKHVBHSGLULN-WHFBIAKZSA-M

Synonyms: (2S)-2-azaniumyl-5-{[(1R)-1-carboxylato-2-sulfanylethyl]amino}-5-oxopentanoate; 5-L-Glutamyl-L-cysteine; L-gamma-Glutamylcysteine; L-gamma-glutamyl-L-cysteinate; L-gamma-glutamyl-L-cysteinate anion; L-gamma-glutamylcysteine; gamma-Glu-Cys; gamma-L-Glutamyl-L-cysteine

KEGG C00669; MetaCyc L-GAMMA-GLUTAMYLCYSTEINE; ChEBI 58173; BiGG glucys

Formed in:
- ATP + L-Glutamate + L-Cysteine => ADP + Phosphate + H+ + gamma-Glutamylcysteine (rxn00646, EC 6.3.2.2)
- 5-Oxoproline => gamma-Glutamylcysteine (rxn28949)
- H2O + GSH <=> Glycine + gamma-Glutamylcysteine (rxn42753)
Consumed in:
- ATP + Glycine + gamma-Glutamylcysteine => ADP + Phosphate + GSH + H+ (rxn00351, EC 6.3.2.3)
- ATP + beta-Alanine + gamma-Glutamylcysteine <=> ADP + Phosphate + H+ + gamma-L-Glutamyl-L-cysteinyl-beta-alanine (rxn01979, EC 6.3.2.23)
- NADP + 2 gamma-Glutamylcysteine <=> NADPH + H+ + Bis-gamma-glutamylcystine (rxn01980, EC 1.8.1.13)
- gamma-Glutamylcysteine <=> L-Cysteine + 5-Oxoproline (rxn01981, EC 2.3.2.4)
- gamma-Glutamylcysteine => GSH (rxn28950)
- O2 + gamma-Glutamylcysteine + Hercynine => H2O + S-(hercyn-2-yl)-gamma-L-glutamyl-L-cysteine S-oxide (rxn47962, EC 1.14.99.50)
- NADP + 2 gamma-Glutamylcysteine <=> NADPH + H+ + bis-gamma-glutamylcystine (rxn48723)